D-ribose degradation in Salmonella arizonae (strain ATCC BAA-731 / CDC346-86 / RSK2980)

Class: Carbohydrate metabolism

Sub-pathway: D-ribose 5-phosphate from beta-D-ribopyranose
Step 1 of 2: D-ribose pyranase, gene rbsD (SARI_03768), UniProt A9MJQ1, EC 5.4.99.62
  beta-D-ribopyranose = beta-D-ribofuranose [RHEA:25432]
  Location: Cytoplasm
  Function: Catalyzes the interconversion of beta-pyran and beta-furan forms of D-ribose.
  Evidence for the pathway: by sequence model
